Drug: Norbolethone (USAN)
KEGG drug D05204

Properties:
  Formula: C21H32O2
  Exact mass: 316.2402
  Mol weight: 316.48

Efficacy:
  Anabolic

Class:
  Hormonal agent
  DG01590  Androgen receptor agonist
  DG01605  Anabolic steroid

Classification:
  Drug groups > Hormonal agent > DG01590  Androgen receptor agonist > DG01605  Anabolic steroid

Comment:
  Estren derivative

Cross-references:
  CAS: 1235-15-0
  PubChem: 47206923
  LigandBox: D05204
  NIKKAJI: J10.623B
